A lipid-related gene of Homo sapiens (LIPID MAPS Proteome Database).

EC Number: 2.4.1.-
Summary: This gene is a member of the beta-1,4-galactosyltransferase (beta4GalT) family. Family members encode type II membrane-bound glycoproteins that appear to have exclusive specificity for the donor substrate UDP-galactose. Each beta4GalT member has a distinct function in the biosynthesis of different glycoconjugates and saccharide structures. As type II membrane proteins, they have an N-terminal hydrophobic signal sequence that directs the protein to the Golgi apparatus which then remains uncleaved to function as a transmembrane anchor. The enzyme encoded by this gene attaches the first galactose in the common carbohydrate-protein linkage (GlcA-beta1,3-Gal-beta1,3-Gal-beta1,4-Xyl-beta1-O-Ser) found in proteoglycans. This enzyme differs from other beta4GalTs because it lacks the conserved Cys residues found in beta4GalT1-beta4GalT6 and it is located in cis-Golgi instead of trans-Golgi. Mutations in this gene have been associated with the progeroid form of Ehlers-Danlos syndrome. [provided by RefSeq, Oct 2009]
Catalytic Activity: UDP-alpha-D-galactose + O-beta-D-xylosyl- [protein] = UDP + 4-beta-D-galactosyl-O-beta-D-xylosyl-[protein].
Cofactor: Name=Mn(2+); Xref=ChEBI
Disease: Ehlers-Danlos syndrome, progeroid type, 1 (EDSP1) [MIM
Function: Required for the biosynthesis of the tetrasaccharide linkage region of proteoglycans, especially for small proteoglycans in skin fibroblasts.
Pathway: Protein modification; protein glycosylation.
Similarity: Belongs to the glycosyltransferase 7 family.
Subcellular Location: Golgi apparatus, Golgi stack membrane; Single-pass type II membrane protein. Note=Cis cisternae of Golgi stack.
Tissue Specificity: High expression in heart, pancreas and liver, medium in placenta and kidney, low in brain, skeletal muscle and lung.
KEGG pathways: Glycosaminoglycan biosynthesis - chondroitin sulfate / dermatan sulfate; Glycosaminoglycan biosynthesis - heparan sulfate / heparin
BioCyc pathways: glycoaminoglycan-protein linkage region biosynthesis
Reactome pathways: A tetrasaccharide linker sequence is required for GAG synthesis
GO function: beta-N-acetylglucosaminylglycopeptide beta-1,4-galactosyltransferase activity (IDA); galactosyltransferase activity (IDA); manganese ion binding (IDA); xylosylprotein 4-beta-galactosyltransferase activity (IDA)
GO process: carbohydrate metabolic process (TAS); cellular protein modification process (TAS); chondroitin sulfate metabolic process (TAS); extracellular fibril organization (IMP); glycosaminoglycan biosynthetic process (IDA); glycosaminoglycan metabolic process (TAS); negative regulation of fibroblast proliferation (IMP); protein N-linked glycosylation (IDA); proteoglycan metabolic process (IMP); small molecule metabolic process (TAS)
GO component: Golgi apparatus (IDA); Golgi membrane (TAS); integral component of membrane (IDA)
Domains: Beta-1,4-galactosyltransferase; Galactosyltransferase, C-terminal; Galactosyltransferase, N-terminal; Nucleotide-diphospho-sugar transferases

Together, these records describe B4GALT7, xylosylprotein beta 1,4-galactosyltransferase, polypeptide 7 (Homo sapiens).